MNXR149499: reaction in the MetaNetX namespace

Reaction: gibberellin A9 (MNXM1364192) + CO2 (MNXM13) = gibberellin A24 (MNXM733709)
Not balanced or not checked.
Compounds:
- gibberellin A9 (MNXM1364192; chebi:73255), C19H23O4, charge -1, SMILES C=C1C[C@]23C[C@H]1CC[C@H]2[C@@]12CCC[C@@](C)(C(=O)O1)[C@H]2[C@@H]3C(=O)[O-]
- CO2 (MNXM13; chebi:16526), CO2, charge 0, SMILES O=C=O
- gibberellin A24 (MNXM733709; chebi:143957), C20H24O5, charge -2, SMILES C=C1C[C@]23C[C@H]1CC[C@H]2[C@]1(C=O)CCC[C@@](C)(C(=O)[O-])[C@H]1[C@@H]3C(=O)[O-]
EC numbers: 1.14.11

The same reaction in each source database:
- SABIO-RK 5908: Gibberellin A24 = CO2 + Gibberellin A9
